TRBV26OR9-2 (Homo sapiens): relations recorded in Comparative Toxicogenomics Database

TRBV26OR9-2 is affected by sodium arsenite [PMID 34032870].